Setdb1 (SET domain, bifurcated 1)
Mus musculus, PhosphoSitePlus regulatory sites

Protein type: Amino Acid Metabolism - lysine degradation; EC 2.1.1.43; METHYLTRANSFERASE; Methyltransferase; Methyltransferase, protein lysine
UniProt: O88974

Modified sites with a known effect (1):
- K884 ubiquitylation: IESVENFkEGYESDV | domain SET | function: intracellular localization; enzymatic activity, induced | process: cell differentiation, inhibited | note: K885A mutant of SETDB1 inhibits enzyme activity but not its localization to target genes, mutant represses some adipogenic genes and inhibits adipocyte differentiation as does WT, but others arenot repressed and don't may not require its enzymatic activity and other H3K9 methyltransferases may be able to compensate. | PMID 33971063
